Reaction: H2O + Methyl-2-O-alpha-D-mannopyranosyl-alpha-D-mannopyranoside <-> D-Mannose + Methyl-2-O-alpha-D-mannopyranose (SABIO-RK)
MetaNetX Reaction: MNXR133840

Aspergillus saitoi: mannosyl-oligosaccharide 1,2-alpha-mannosidase (EC 3.2.1.113), mns1B (Q12563). Source: Identification of catalytic residues of Ca2+-independent 1,2-alpha-D-mannosidase from Aspergillus saitoi by site-directed mutagenesis (PMID 12702721).
  Methyl-2-O-alpha-D-mannopyranosyl-alpha-D-mannopyranoside + H2O => D-Mannose + Methyl-2-O-alpha-D-mannopyranose; rate law Michaelis-Menten; recombinant; pH 5, 30 °C; kcat 2.53 s^-1, kcat/Km(Methyl-2-O-alpha-D-mannopyranosyl-alpha-D-mannopyranoside) 9040 M^-1 s^-1, concentration(Methyl-2-O-alpha-D-mannopyranosyl-alpha-D-mannopyranoside) 0.00014 to 0.00056 M, Km(Methyl-2-O-alpha-D-mannopyranosyl-alpha-D-mannopyranoside) 0.00028 M
  Methyl-2-O-alpha-D-mannopyranosyl-alpha-D-mannopyranoside + H2O => Methyl-2-O-alpha-D-mannopyranose + D-Mannose; inhibited by Ethylenediaminetetraacetic acid; rate law Competitive inhibition; recombinant; pH 5, 30 °C; concentration(Ethylenediaminetetraacetic acid) 0 to 0.005 M, Ki(Ethylenediaminetetraacetic acid) 0.00091 M
  Methyl-2-O-alpha-D-mannopyranosyl-alpha-D-mannopyranoside + H2O => D-Mannose + Methyl-2-O-alpha-D-mannopyranose
  Methyl-2-O-alpha-D-mannopyranosyl-alpha-D-mannopyranoside + H2O => Methyl-2-O-alpha-D-mannopyranose + D-Mannose
  H2O + Methyl-2-O-alpha-D-mannopyranosyl-alpha-D-mannopyranoside => Methyl-2-O-alpha-D-mannopyranose + D-Mannose
  H2O + Methyl-2-O-alpha-D-mannopyranosyl-alpha-D-mannopyranoside => D-Mannose + Methyl-2-O-alpha-D-mannopyranose
  Methyl-2-O-alpha-D-mannopyranosyl-alpha-D-mannopyranoside + H2O => Methyl-2-O-alpha-D-mannopyranose + D-Mannose; cofactor Ca2+; rate law Michaelis-Menten; recombinant; pH 5, 30 °C; kcat/Km(Methyl-2-O-alpha-D-mannopyranosyl-alpha-D-mannopyranoside) 6840 M^-1 s^-1, concentration(Methyl-2-O-alpha-D-mannopyranosyl-alpha-D-mannopyranoside) 0.00014 to 0.00056 M, concentration(Ca2+) 5e-05 M, kcat 1.95 s^-1, Km(Methyl-2-O-alpha-D-mannopyranosyl-alpha-D-mannopyranoside) 0.00029 M